Causal activity model. Organism: Saccharomyces cerevisiae S288C.

1. ribosylnicotinamide kinase activity, enabled by NRK1 [GO_REF:0000123]
   N-ribosylnicotinamide + ATP(4-) => NMN(-) + hydron + ADP(3-) [GO_REF:0000123]
   occurs in: cytosol [GO_REF:0000123]
   part of: NAD+ biosynthetic process via the salvage pathway [GO_REF:0000123]
   provides input for step 3 (NMA1 nicotinamide-nucleotide adenylyltransferase activity) [GO_REF:0000123]; step 2 (NMA2 nicotinamide-nucleotide adenylyltransferase activity) [GO_REF:0000123]
2. nicotinamide-nucleotide adenylyltransferase activity, enabled by NMA2 [GO_REF:0000123]
   NMN(-) + hydron + ATP(4-) => diphosphoric acid + NAD(1-) [GO_REF:0000123]
   occurs in: cytosol [GO_REF:0000123]
   part of: NAD+ biosynthetic process via the salvage pathway [GO_REF:0000123]
3. nicotinamide-nucleotide adenylyltransferase activity, enabled by NMA1 [GO_REF:0000123]
   NMN(-) + hydron + ATP(4-) => diphosphoric acid + NAD(1-) [GO_REF:0000123]
   occurs in: cytosol [GO_REF:0000123]
   part of: NAD+ biosynthetic process via the salvage pathway [GO_REF:0000123]

Gene products: NMA1, NMA2, NRK1

Model: NAD salvage pathway IV (from nicotinamide riboside)